Pathway figure: Diabetes mellitus induced regulation of skeletal muscle
Paper: Biomolecular basis of the role of diabetes mellitus in osteoporosis and bone fractures. Bipradas Roy. World J Diabetes. 2013 Aug 15;4(4):101-113. PMC3746082, F4
Candidate Homo sapiens genes, from OCR of the figure and alias matching: TNF, GC, RAC1, CSP3, CDC42, EIF2A, MTOR, IGF1

Caption: Diabetes mellitus induced regulation of skeletal muscle. Diabetes mellitus (DM) induced elevated blood glucose is the major source of advance advance glycation end product (AGE) which binds with its receptor advance glycation end product (RAGE) to activate the signal cascade into myocyte. RAGE activation enhances the generation of reactive oxygen species (ROS) through the activation of nicotinamide adenine diphosphate hydrogen (NADPH) oxidase. Ang-II also induce the production ROS not only by activating NADPH oxidase but also by inducing the mitochondria. ROS may exert its effects on nuclear factor kappa B (NF-κB) through Rac1-Mkk6 and Ras mediated pathway or accelerate the damage of muscle protein through Ca2+ depended pathway. Beyond the generation of ROS, RAGE also activates PI3K which in turn activates NF-κB through Csp3- PKR and Akt mediated pathway. Activated PKR may induce the activation of eIF2α that inhibits protein synthesis. DM induced Proinflammatory cytokines interleukin 6 (IL-6) activates the gene through JAK-STAT signaling pathway and TNF activates the factor NF-κB via IKK or MAPKP38 induced pathway. Ang-II induced GC also have role in muscle atrophy and GC exerts its effect through GC-GCR complex mediated pathway. Insulin signaling is also important for muscle growth because it sequesters the activity of Csp3 through inducing the production of cIAP-1 and MEK which are potential inhibitor of Cap3. Type 1 DM reduces the production of insulin and type 2 DM makes the cell insulin resistance, so due to the deficiency of insulin it limits the functioning of cIAP-1 and MEK.
